MNXR173404: R04869

Reaction: biocytin (MNXM2981) + 2 Peptide (MNXM729066) = Holo-[carboxylase] (MNXM96075) + 2 H2O (WATER)
Not balanced or not checked.
Compounds:
- biocytin (MNXM2981; chebi:195545), C16H28N4O4S, charge 0, SMILES [NH3+][C@@H](CCCCNC(=O)CCCC[C@@H]1SC[C@@H]2NC(=O)N[C@@H]21)C(=O)[O-]
- Peptide (MNXM729066; seedM:cpd11608)
- Holo-[carboxylase] (MNXM96075; keggC:C06250), C17H27N5O4S*2, charge 0, SMILES [*]NC(=O)[C@H](CCCCNC(=O)CCCC[C@@H]1SCC2NC(=O)NC21)NC([*])=O
- H2O (WATER; mnx:WATER), H2O, charge 0, SMILES [H]O[H]
EC numbers: 3.4.-.-

The same reaction in each source database:
- ModelSEED rxn15498 (R04869): Biocytin + 2 Peptide = 2 H2O + Holo-[carboxylase]
